Organism: Bartonella henselae (strain ATCC 49882 / DSM 28221 / CCUG 30454 / Houston 1) (Rochalimaea henselae)

Member: Bifunctional protein FolD, gene folD (BH03940), UniProt Q6G4F1, EC 1.5.1.5, 3.5.4.9
  (6R)-5,10-methylene-5,6,7,8-tetrahydrofolate + NADP(+) = (6R)-5,10-methenyltetrahydrofolate + NADPH [RHEA:22812]
  (6R)-5,10-methenyltetrahydrofolate + H2O = (6R)-10-formyltetrahydrofolate + H(+) [RHEA:23700]
  Function: Catalyzes the oxidation of 5,10-methylenetetrahydrofolate to 5,10-methenyltetrahydrofolate and then the hydrolysis of 5,10-methenyltetrahydrofolate to 10-formyltetrahydrofolate.
  Evidence for the pathway: by sequence model
Member: Serine hydroxymethyltransferase, gene glyA (BH07540), UniProt Q6G3L3, EC 2.1.2.1
  (6R)-5,10-methylene-5,6,7,8-tetrahydrofolate + glycine + H2O = (6S)-5,6,7,8-tetrahydrofolate + L-serine [RHEA:15481]
  Cofactors: pyridoxal 5'-phosphate
  Location: Cytoplasm
  Evidence for the pathway: by sequence model

Pathway: tetrahydrofolate interconversion (one-carbon metabolism) in Bartonella henselae (strain ATCC 49882 / DSM 28221 / CCUG 30454 / Houston 1) (Rochalimaea henselae).
